MNXR177963: RXNQT-4338.c

Reaction: Glucohirsutin (MNXM1371188) = 8-(methylsulfanyl)octyl-glucosinolate (MNXM726223)
Not balanced or not checked.

The same reaction in each source database:
- ModelSEED rxn27064 (RXNQT-4338.c): 8-Methylthiooctyl glucosinolate = Glucohirsutin
